Complex: IkappaB kinase complex
Organism: Homo sapiens
Complex Portal accession: CPX-3269
Also called: IKK core complex; I-kappa-B-kinase (IKK) core complex; IKK holocomplex; IKK complex; I-kappa-B complex; IkB core complex; IKKA-IKKB-NEMO complex; I-kappaB complex; ATP:[IkappaB protein] phosphotransferase
Assembly: Heterotetramer

Phosphorylates inhibitory-kappaB (I-kappaB) proteins and a range of other substrates, many found in the NF-kappaB signalling cascade thereby both positively and negatively regulating the NF-kappaB signalling pathway. Also active in the insulin signalling pathway, mTOR pathway and other tumorigenesis promoting pathways. The activation of IKBKB and presence of NEMO are required for the canonical NF-kappaB pathway triggered by proinflammatory stimuli while the activation of CHUK is required for the alternative NF-kappaB pathway triggered by a multitude of ligands. The kinase subunits are activated by phosphorylation on Ser-177 and Ser-181 of IKBKB/IKKB and Ser-176 and Ser-180 of CHUK/IKKA. Kinase subunits may cis-autophosphorylate, trans-autophosphorylate or be phosphorylated by other kinases (the identity of which is not certain).

Properties: Composed of two kinase subunits (alpha/CHUK/IKKA and/or beta/IKBKB/IKKB) which form a heterodimer and bind to a regulatory gamma subunit (IKBKG/Nemo). Variants of this complex containing IKK1 or IKK2 homodimers associated with NEMO and higher oligomeric assemblies may also exist and potentially determine which biological process the particular complex is involved in. NEMO binds to K63-linked polyubiquitin via its ubiquitin-binding (aa265-330) and zinc-finger (aa 396-417) domains.

Gene Ontology: I-kappaB kinase/NF-kappaB signaling (GO:0007249); IkappaB kinase activity (GO:0008384); IkappaB kinase complex (GO:0008385)

Components:
- IKBKB (Inhibitor of nuclear factor kappa-B kinase subunit beta, UniProt O14920), 1 copy
- CHUK (Inhibitor of nuclear factor kappa-B kinase subunit alpha, UniProt O15111), 1 copy
- IKBKG (NF-kappa-B essential modulator, UniProt Q9Y6K9), 2 copies

Disease: Ectodermal dysplasia, anhidrotic, with immunodeficiency X-linked (EDAID): A form of ectoderma dysplasia, a heterogeneous group of disorders due to abnormal development of two or more ectodermal structures. Characterized by absence of sweat glands, sparse scalp hair, rare conical teeth and immunological abnormalities resulting in severe infectious diseases.; Incontinentia pigmenti (IP): A rare X-linked dominant multi-systemic ectodermal dysplasia usually lethal in males and presenting neonatally in females with a bullous rash along Blashko's lines (BL) followed by verrucous plaques evolving over time to hyperpigmented swirling patterns. It is further characterized by teeth abnormalities, alopecia, nail dystrophy and affects occasionally the retina and the central nervous system (CNS).
EC: 2.7.11.10
Rhea reactions: RHEA:19073
Reactome: R-HSA-727820, R-HSA-168113, R-HSA-202513, R-HSA-202562, R-HSA-177663
ChEMBL targets: CHEMBL2111328
hu.MAP: huMAP3_01074.1
Evidence: physical interaction evidence used in manual assertion (ECO:0000353); intact:EBI-2677252
References: PMID 24375677